# Adenylyl cyclase complex
Organism: Saccharomyces cerevisiae S288C
Complex Portal accession: CPX-695
Also called: Suppressor of ras:cyclase associated protein complex

An adenylate cyclase complex probably required for an enhanced response of adenylyl cyclase to activated RAS family members. Adenylyl cyclase catalyzes the synthesis of a second messenger, cAMP.

Properties: Formation of this complex may create a second RAS binding site, required for activation of CYR1 by RAS family members.

Gene Ontology: ATP binding (GO:0005524); adenylate cyclase activity (GO:0004016); Ras protein signal transduction (GO:0046579)

Components:
- CYR1 (Adenylate cyclase, UniProt P08678)
- SRV2 (Adenylyl cyclase-associated protein, UniProt P17555)

EC: 4.6.1.1
Evidence: physical interaction evidence used in manual assertion (ECO:0000353); intact:EBI-12520447
References: PMID 11919151, PMID 10594005, PMID 9774417, PMID 9032232, PMID 8391632